# Rv1674c regulon

Organism: Mycobacterium tuberculosis H37Rv
Source: Abasy Atlas

Activated targets (1):
- Rv1674c, transcriptional regulator: weak evidence

Repressed targets (1):
- Rv0324, transcriptional regulator: weak evidence

Targets with no stated sign (6):
- mycP4, membrane-anchored mycosin: weak evidence
- Rv0338c, iron-sulfur-binding reductase: weak evidence
- PPE43, PPE family protein PPE43: weak evidence
- Rv2323c, hypothetical protein: weak evidence
- Rv0188, transmembrane protein: weak evidence
- Rv0089, methyltransferase: weak evidence

Regulator gene: transcriptional regulator
